Reaction: H+ + NADPH + Phenylglyoxal <-> NADP+ + 2-Hydroxy-2-phenylacetaldehyde (SABIO-RK)
MetaNetX Reaction: MNXR172365

Saccharomyces cerevisiae: methylglyoxal reductase (NADPH-dependent) (EC 1.1.1.283).
  Phenylglyoxal + NADPH + H+ => 2-Hydroxy-2-phenylacetaldehyde + NADP+; rate law Michaelis-Menten; pH 7, 25 °C; concentration(unknown compound) 0.00167 mg/ml, specific enz. activity 0.0003467 mol s^-1 g^-1, Km(Phenylglyoxal) 0.00154 M, concentration(NADPH) 0.0001 M, concentration(Phenylglyoxal) 0.001 to 0.032 M